Model showing the anti-angiogenic and anti-metastatic effect of retinoic acid (RA) as a combinatorial drug in lung cancer progression
The potential of retinoids for combination therapy of lung cancer: Updates and future directions. Surya Kant Tripathi, et al. Pharmacol Res. ;147:104331-104331. PMC7066582, F2

Model showing the anti-angiogenic and anti-metastatic effect of retinoic acid (RA) as a combinatorial drug in lung cancer progression. RA promotes angiogenesis and metastasis in lung cancer via activation of the extracellular-signal-regulated kinase (ERK) pathway. Activation of the ERK pathway upregulates hypoxia-inducible factor-alpha (HIF-α), activator protein-1 (AP-1), and activator protein-2 (AP-2) gene expression which favors the upregulation of many factors involved in angiogenesis and metastasis such as vascular endothelial growth factor (VEGF), epidermal growth factor (EGF), and matrix metalloproteinases (MMPs). However, activation of the ERK pathway alleviates the expression of MMPs inhibitors such as TIMP metallopeptidase inhibitor (TIMP). Treatment with a combination of RA and ERK inhibitors drastically overcomes this effect of RA resulting in inhibition of angiogenesis and metastasis in lung tumours. Bexarotene also inhibits angiogenesis and metastasis of lung tumours via ERK pathway inhibition. The high concentration of liposome encapsulated RA inhibits angiogenesis and metastasis in lung tumours via ERK pathway inhibition.

Automatic matches of the figure's words to Homo sapiens gene names (unchecked): MAPK3, MAPK1, FOS, FOSB, FOSL2, JUN, JUNB, FOSL1, JUND, TFAP2A, EGF, VEGFD, VEGFB, PGF, VEGFA, VEGFC
